PRPF8: pathway-derived functional interactions
Reactome functional interaction network. Organism: Homo sapiens.

- PRPF8 acts on [catalysis, same complex, shared input] ACIN1, AQR, BCAS2, BUD13, BUD31, C9ORF78, CACTIN, CASC3, CCDC12, CDC5L, CRNKL1, CTNNBL1, CWC15, CWC22, CWC25, CWC27, CWF19L2, DDX41, DHX16, DHX35, DHX38, DHX8, EIF4A3, FAM32A, FAM50A, GCFC2, GPATCH1, GPKOW, HSPA8, ISY1, LENG1, MAGOH, MAGOHB, MFAP1, NKAP, NSRP1, PLRG1, PNN, PPIE, PPIG, PPIL1, PPIL2, PPIL3, PPIL4, PPWD1, PRCC, PRKRIP1, PRPF18, PRPF19, PRPF38A, RBM22, RBM8A, RBMX2, RNF113A, RNPS1, SAP18, SDE2, SLU7, SNIP1, SNW1, STEEP1, SYF2, TFIP11, UBL5, UPF3B, WBP4, WDR70, XAB2, YJU2, ZMAT2, ZNF830.
- PRPF8 acts on and is acted on by [catalysis, same complex, shared input] DHX15, PQBP1, WBP11.
- PRPF8 is functionally linked, without direction, to [same complex, shared input] ALYREF, CCAR1, CDC40, CHERP, DDX39B, DDX42, DDX46, DDX5, DHX9, DNAJC8, FUS, GTF2F1, GTF2F2, HNRNPA1, HNRNPA2B1, HNRNPA3, HNRNPC, HNRNPD, HNRNPF, HNRNPH1, HNRNPH2, HNRNPK, HNRNPL, HNRNPM, HNRNPR, HNRNPU, IK, MTREX, NCBP1, NCBP2, PCBP1, PCBP2, PDCD7, PHF5A, POLR2A, POLR2B, POLR2C, POLR2D, POLR2E, POLR2F, POLR2G, POLR2H, POLR2I, POLR2J, POLR2K, POLR2L, PRP4K, PRPF40A, PTBP1, PUF60, RBM10, RBM17, RBM25, RBM39, RBM5, RBMX, RNPC3, SF3A1, SF3A2, SF3A3, SF3B1, SF3B2, SF3B3, SF3B4, SF3B5, SF3B6, SMNDC1, SMU1, SNRNP25, SNRNP35, SNRNP48, SNRNP70, SNRPA, SNRPA1, SNRPB, SNRPB2, SNRPC, SNRPD1, SNRPD2, SNRPD3, SNRPE, SNRPF, SNRPG, SNRPN, SRRM1, SRRM2, SRRT, SRSF1, SRSF10, SRSF11, SRSF12, SRSF2, SRSF3, SRSF4, SRSF5, SRSF6, SRSF7, SRSF8, SRSF9, SUGP1, TCERG1, TRA2B, U2AF1, U2AF1L4, U2AF2, U2SURP, YBX1, ZCRB1, ZMAT5, ZRSR2.
- PRPF8 is functionally linked, without direction, to [same complex] CD2BP2, CLP1, CPSF1, CPSF2, CPSF3, CPSF4, CPSF6, CPSF7, CSTF1, CSTF2, CSTF2T, CSTF3, DDX23, EFTUD2, ELAVL1, ELAVL2, FIP1L1, HNRNPA0, HNRNPUL1, LSM2, LSM3, LSM4, LSM5, LSM6, LSM7, LSM8, NUDT21, PABPN1, PAPOLA, PCF11, PPIH, PRPF3, PRPF31, PRPF4, PRPF6, RBM42, SART1, SNRNP200, SNRNP27, SNRNP40, SNU13, SYMPK, TXNL4A, USP39, WDR33.
- PRPF8 is functionally linked, without direction, to [shared input] HTATSF1, PPP1R8.